UTP18 (SGD:S000003605)
Organism: Saccharomyces cerevisiae S288C
Type: Gene Ontology causal activity model

Annotated activities:
- UTP18 has no recorded molecular function [no data found: GO_REF:0000015]
- UTP18 acts in endonucleolytic cleavage to generate mature 5'-end of SSU-rRNA from (SSU-rRNA, 5.8S rRNA, LSU-rRNA) [mutant phenotype: PMID 15590835]
- UTP18 acts in endonucleolytic cleavage in 5'-ETS of tricistronic rRNA transcript (SSU-rRNA, 5.8S rRNA, LSU-rRNA) [mutant phenotype: PMID 15590835]
- UTP18 acts in endonucleolytic cleavage in ITS1 to separate SSU-rRNA from 5.8S rRNA and LSU-rRNA from tricistronic rRNA transcript (SSU-rRNA, 5.8S rRNA, LSU-rRNA) [mutant phenotype: PMID 15590835]
Other statements:
- UTP18 (located in nucleolus) [high throughput direct assay: PMID 14562095]
- UTP18 (part of 90S preribosome) [high throughput direct assay: PMID 12150911]
- UTP18 (part of Pwp2p-containing subcomplex of 90S preribosome) [direct assay: PMID 17515605]
- UTP18 (part of small-subunit processome) [direct assay: PMID 15590835]